MNXR204703: reaction in the MetaNetX namespace

Reaction: D-glucuronate (MNXM1105765) + ezetimibe (MNXM1370156) + H(+) (MNXM1) = ezetimibe phenoxy glucuronide (MNXM1412522) + H2O (WATER)
Mass and charge balanced.
Compounds:
- D-glucuronate (MNXM1105765; chebi:58720), C6H9O7, charge -1, SMILES O=C([O-])[C@H]1OC(O)[C@H](O)[C@@H](O)[C@@H]1O
- ezetimibe (MNXM1370156; chebi:49040), C24H21F2NO3, charge 0, SMILES O=C1[C@H](CC[C@H](O)C2=CC=C(F)C=C2)[C@@H](C2=CC=C(O)C=C2)N1C1=CC=C(F)C=C1
- H(+) (MNXM1; mnx:PROTON), H, charge 1, SMILES [H+]
- ezetimibe phenoxy glucuronide (MNXM1412522; chebi:232997), C30H29F2NO9, charge 0, SMILES O=C(O)[C@H]1O[C@@H](OC2=CC=C([C@@H]3[C@@H](CC[C@H](O)C4=CC=C(F)C=C4)C(=O)N3C3=CC=C(F)C=C3)C=C2)[C@H](O)[C@@H](O)[C@@H]1O
- H2O (WATER; mnx:WATER), H2O, charge 0, SMILES [H]O[H]

The same reaction in each source database:
- VMH EZTMB_GLC_GLCAASE: Water + Ezetimibe Glucuronide => D-glucuronate + Ezetimibe
- VMH EZTMB_GLC_GLCAASEe: Water + Ezetimibe Glucuronide => D-glucuronate + Ezetimibe
- VMH EZTMB_GLC_GLCAASEepp: Water + Ezetimibe Glucuronide => D-glucuronate + Ezetimibe
